Organism: Homo sapiens

Subunits:
Septin-11 (SEPT11, UniProt Q9NVA2). Filament-forming cytoskeletal GTPase. May play a role in cytokinesis (Potential). May play a role in the cytoarchitecture of neurons, including dendritic arborization and dendritic spines, and in GABAergic synaptic connectivity (By similarity). During Listeria monocytogenes infection, not required for the bacterial entry process, but restricts its efficacy.
Septin-2 (SEPT2, UniProt Q15019). Filament-forming cytoskeletal GTPase. Required for normal organization of the actin cytoskeleton. Plays a role in the biogenesis of polarized columnar-shaped epithelium by maintaining polyglutamylated microtubules, thus facilitating efficient vesicle transport, and by impeding MAP4 binding to tubulin. Required for the progression through mitosis. Forms a scaffold at the midplane of the mitotic splindle required to maintain CENPE localization at kinetochores and consequently chromosome congression. During anaphase, may be required for chromosome segregation and spindle elongation. Plays a role in ciliogenesis and collective cell movements. In cilia, required for the integrity of the diffusion barrier at the base of the primary cilium that prevents diffusion of transmembrane proteins between the cilia and plasma membranes: probably acts by regulating the assembly of the tectonic-like complex (also named B9 complex) by localizing TMEM231 protein. May play a role in the internalization of 2 intracellular microbial pathogens, Listeria monocytogenes and Shigella flexneri.
Septin-7 (SEPT7, UniProt Q16181). Filament-forming cytoskeletal GTPase. Required for normal organization of the actin cytoskeleton. Required for normal progress through mitosis. Involved in cytokinesis. Required for normal association of CENPE with the kinetochore. Plays a role in ciliogenesis and collective cell movements.
Septin-8 (SEPT8, UniProt Q92599). Filament-forming cytoskeletal GTPase (By similarity). May play a role in cytokinesis (Potential). May play a role in platelet secretion.
Septin-9 (SEPT9, UniProt Q9UHD8). Filament-forming cytoskeletal GTPase (By similarity). May play a role in cytokinesis (Potential). May play a role in the internalization of 2 intracellular microbial pathogens, Listeria monocytogenes and Shigella flexneri.

Enzyme or complex: Septin complex